Type: synthetic organic

Targets:
- EP4 receptor [Ptger4] (agonist; pKi 9.6; rat; PMID 32334025)
- EP4 receptor [PTGER4] (agonist, selective; pKi 9.4; human; PMID 30964292)

Ligand: KMN-159